Reaction: nicotinate [side 1] = nicotinate [side 2]
Mass and charge balanced. Transport between compartments.

The same reaction in each source database:
- BiGG: Nicotinate [model boundary] = Nicotinate [extracellular]
- BiGG: Nicotinate [cytosol] = Nicotinate [extracellular]
- BiGG: Nicotinate [periplasm] = Nicotinate [extracellular]
- BiGG: Nicotinate [cytosol] = Nicotinate [periplasm]
- ModelSEED: Niacin [outside] = Niacin [inside]
- ModelSEED: Niacin [inside] = Niacin [outside]
- VMH: Nicotinate [cytosol] => Nicotinate [extracellular]
- VMH: Nicotinate [extracellular] => Nicotinate [cytosol]
- VMH: Nicotinate [periplasm] => Nicotinate [cytosol]
- VMH: Nicotinate [extracellular] => Nicotinate [periplasm]

Names: Nicotinate exchange; Nicotinic acid transport; Nicotinic acid transport via diffusion (extracellular to periplasm); Nicotinic acid uptake (periplasm); Nicotinate transport (Plasma membrane); Nicotinate transport; Nicotinic acid transport via diffusion; Nicotinic acid uptake; TRANS-RXNBWI-17.ce; NACtex; NACtpp

Source identifiers: BiGG EX_nac_e, BiGG NACt, BiGG NACtex, BiGG NACtpp, ModelSEED rxn05310, ModelSEED rxn08969, ModelSEED rxn08970, VMH NACDe, VMH NACUP, VMH NACUPpp, VMH NACtex
MetaNetX MNXR101808
